Ptgr2 (MGI:MGI:1916372)
Organism: Mus musculus
Type: Gene Ontology causal activity model

Other statements:
- Ptgr2 (located in mitochondrion) [PMID 18614015]